Curated model of A. baumannii AYE (BioModels MODEL2406250007): Valine, leucine and isoleucine degradation
Organism: Acinetobacter baumannii AYE
14 reactions and 28 genes.

reaction | equation | compartment | EC | gene rule | PMID
Branched-chain-amino-acid transaminase | (S)-3-Methyl-2-oxopentanoate + L-Glutamate <=> 2-Oxoglutarate + L-Isoleucine | cytosol | - | ABAYE_RS03435 | -
OOAP | L-Alanine + (S)-Methylmalonate semialdehyde <=> L-3-Aminoisobutanoate + Pyruvate | cytosol | - | ABAYE_RS06905 | -
ACCDH | Butanoyl-CoA + Flavin adenine dinucleotide oxidized <=> 3-Methylbut-2-enoyl-CoA + Flavin adenine dinucleotide reduced | cytosol | - | ABAYE_RS02925 or ABAYE_RS10295 or ABAYE_RS11570 | -
HVE | 3-Hydroxyisovaleryl-CoA <=> 3-Methylbut-2-enoyl-CoA + H2O | cytosol | - | - | -
MCTC_1 | 3-Methylbut-2-enoyl-CoA + ATP + Bicarbonate => 3-Methylglutaconyl-CoA + ADP + Phosphate | cytosol | - | ABAYE_RS15345 | -
R02661 | Flavin adenine dinucleotide oxidized + Isobutyryl-CoA <=> 2-Methylprop-2-enoyl-CoA + Flavin adenine dinucleotide reduced | cytosol | - | ABAYE_RS02925 or ABAYE_RS10295 | -
3-hydroxyacyl-CoA dehydratase (3-hydroxyisobutyryl-CoA) (mitochondria) | 2-Methylprop-2-enoyl-CoA + H2O => (S)-3-Hydroxyisobutyryl-CoA | cytosol | 4.2.1.17 | ABAYE_RS02955 or ABAYE_RS05085 or ABAYE_RS10550 or ABAYE_RS11580 or ABAYE_RS11650 or ABAYE_RS11685 or ABAYE_RS11945 or ABAYE_RS11950 or ABAYE_RS13155 or ABAYE_RS14225 or ABAYE_RS15890 or ABAYE_RS18685 or ABAYE_RS18690 | -
MADH | (S)-Methylmalonate semialdehyde + Nicotinamide adenine dinucleotide => CO2 + Methylmalonate + Nicotinamide adenine dinucleotide - reduced | cytosol | - | ABAYE_RS05595 or ABAYE_RS07685 or ABAYE_RS11785 or ABAYE_RS14150 | -
HACDH | H+ + (S)-Methylmalonate semialdehyde + Nicotinamide adenine dinucleotide - reduced <=> S-3-hydroxyisobutyrate + Nicotinamide adenine dinucleotide | cytosol | - | ABAYE_RS07455 or ABAYE_RS12385 or ABAYE_RS17245 | -
HIBUTD | S-3-hydroxyisobutyrate + Nicotinamide adenine dinucleotide => H+ + Malonate semialdehyde + Nicotinamide adenine dinucleotide - reduced | cytosol | - | ABAYE_RS18705 | -
2-oxoisovalerate dehydrogenase (acylating; 3-methyl-2-oxopentanoate) | 2-Methylbutanoyl-CoA + Flavin adenine dinucleotide oxidized <=> Trans-2-Methylbut-2-enoyl-CoA + Flavin adenine dinucleotide reduced | cytosol | 1.3.99.3 | ABAYE_RS02925 or ABAYE_RS10295 | -
2 Methylprop 2 enoyl CoA  2 Methylbut 2 enoyl CoA | Trans-2-Methylbut-2-enoyl-CoA + H2O => (S)-3-Hydroxy-2-methylbutyryl-CoA | cytosol | 4.2.1.17 | ABAYE_RS02955 or ABAYE_RS05085 or ABAYE_RS10550 or ABAYE_RS11580 or ABAYE_RS11650 or ABAYE_RS11685 or ABAYE_RS11945 or ABAYE_RS11950 or ABAYE_RS13155 or ABAYE_RS14225 or ABAYE_RS15890 or ABAYE_RS18685 or ABAYE_RS18690 | -
3 hydroxyacyl CoA dehydrogenase  2 Methylacetoacetyl CoA | (S)-3-Hydroxy-2-methylbutyryl-CoA + Nicotinamide adenine dinucleotide <=> 2-Methyl-3-acetoacetyl-CoA + H+ + Nicotinamide adenine dinucleotide - reduced | cytosol | 1.1.1.35, 1.1.1.178 | ABAYE_RS07455 or ABAYE_RS12385 or ABAYE_RS17245 | -
2-Methylacetyl-CoA thiolase | 2-Methyl-3-acetoacetyl-CoA + Coenzyme A => Acetyl-CoA + Propanoyl-CoA | cytosol | 2.3.1.9, 2.3.1.16 | ABAYE_RS17250 | -

Genes: ABAYE_RS07455, ABAYE_RS12385, ABAYE_RS17245, ABAYE_RS03435, ABAYE_RS18705, ABAYE_RS06905, ABAYE_RS02925, ABAYE_RS10295, ABAYE_RS11570, ABAYE_RS17250, ABAYE_RS15345, ABAYE_RS05595, ABAYE_RS07685, ABAYE_RS11785, ABAYE_RS14150, ABAYE_RS02955, ABAYE_RS05085, ABAYE_RS10550, ABAYE_RS11580, ABAYE_RS11650, ABAYE_RS11685, ABAYE_RS11945, ABAYE_RS11950, ABAYE_RS13155, ABAYE_RS14225, ABAYE_RS15890, ABAYE_RS18685, ABAYE_RS18690